Regulon: PhnR regulon
Organism: Psychromonas sp. CNPT3
Source: RegPrecise 3
Regulator type: Transcription factor
Regulation mode: repressor
Size: 6 genes in 2 operons
Method: comparative genomics reconstruction; positions are relative to the first gene's start codon
Biological process: Phosphonate utilization; 2-aminoethylphosphonate utilization
Regulator family: GntR/Others
Regulator locus tag: PCNPT3_11544
Regulog: PhnR - Psychromonadaceae/Aeromonadales

Regulated operons:
- phnS-phnT-phnU-phnR. Site: TATTTGGTGTAGACCAGAAT at -253 (score 5.4). Genes: phnS (PCNPT3_11559): 2-aminoethylphosphonate ABC transporter, periplasmic binding component (TC 3.A.1.9.1); phnT (PCNPT3_11554): 2-aminoethylphosphonate ABC transporter, ATP-binding protein (TC 3.A.1.9.1); phnU (PCNPT3_11549): 2-aminoethylphosphonate ABC transporter, permease protein I (TC 3.A.1.9.; phnR (PCNPT3_11544): 2-aminoethylphosphonate uptake and metabolism regulator, GntR family.
- phnW-phnX. Site: ATTCTGGTCTACACCAAATA at -32 (score 5.9). Genes: phnW (PCNPT3_11564): 2-aminoethylphosphonate:pyruvate aminotransferase (EC 2.6.1.37); phnX (PCNPT3_11569): Phosphonoacetaldehyde hydrolase (EC 3.11.1.1).
